omphalotin biosynthesis (MetaCyc pathway; reactions matched in BKMS-react)

- no enzyme assigned: S-adenosyl-L-methionine + OphMA peptide = S-adenosyl-L-homocysteine + N-methylated OphMA peptide + H+
   note: natural substrates, generic
   ids: MetaCyc RXN-21501
- no enzyme assigned: N-methylated OphMA peptide + H2O = cleaved OphMA peptide + omphalotin A + SVMSTE hexapeptide
   note: natural substrates, generic
   ids: MetaCyc RXN-21502
Gene names in square brackets are Swiss-Prot proteins with that EC number.